Eicosanoid signaling pathway from Ingenuity Pathway Analysis software
Evaluation of phenoxybenzamine in the CFA model of pain following gene expression studies and connectivity mapping. Meiping Chang, et al. Mol Pain. 2010;6:56-56. PMC2949723, F3

The eicosanoid signaling pathway from Ingenuity Pathway Analysis software. Only part of the pathway is shown. The highlighted genes (in yellow) were down-regulated in the 4 day CFA model of inflammatory pain. PLA2: phospholipase A2 group IVA; PTGS: prostaglandin-endoperoxide synthase 1; ALOX12, ALOX15: rat arachidonate 12/15-lipoxygenase.

Candidate Homo sapiens genes, from OCR of the figure and alias matching: ALOX15, ALOX5, ALOX5AP
Candidate Mus musculus genes, from OCR of the figure and alias matching: Alox15, Alox5, Alox5ap
